# beta-Isorenieratene
KEGG compound C16340

Properties:
- Formula: C40H52
- Exact mass: 532.4069
- Mol weight: 532.8409

Reactions:
- beta-Carotene + 2 Acceptor <=> beta-Isorenieratene + 2 Reduced acceptor (R07857, EC 1.3.99.39)
- beta-Isorenieratene + 2 Acceptor <=> Isorenieratene + 2 Reduced acceptor (R07858, EC 1.3.99.39)

Pathways:
- Carotenoid biosynthesis (map00906)

Classification:
- Lipids > PR  Prenol lipids > PR01 Isoprenoids > PR0107 C40 isoprenoids (tetraterpenes)

Cross-references:
- PubChem: 47205648
- ChEBI: 80461
- LIPIDMAPS: LMPR01070123
- KNApSAcK: C00022804
- NIKKAJI: J2.802.290E
